RTL4 (Homo sapiens): relations recorded in Comparative Toxicogenomics Database
Gene-to-gene relations here were derived automatically, often by joining two papers through a shared chemical. They need not mean that one gene acts on the other.

RTL4 is affected by CGP 52608 [PMID 28238834]; aflatoxin B1 [PMID 27153756]; benzo[a]pyrene [PMID 27901495]; bisphenol A [PMID 31601247]; fulvestrant [PMID 31601247]; valproic acid [PMID 29154799].
RTL4 is in a complex with RORA.